Transport reactions in Acinetobacter baylyi ADP1 (part 2 of 2)
Subsystem of Durot2008_A.Baylyi_ADP1Metabolism (BioModels MODEL1949107276), a genome-scale metabolic model of Acinetobacter baylyi ADP1. It holds 153 reactions and 157 genes.

- fumarate [extracellular space] + h+ [periplasmic space] → fumarate [cytoplasm] + h+ [cytoplasm]. transport of fumarate [extraorganism;cytosol](secondary symport), encoded by dctA or ACIAD_RS10205 or ACIAD_RS05475 or sstT.
- protocatechuate [periplasmic space] ⇌ protocatechuate [cytoplasm]. 3,4-dihydroxybenzoate periplasm-cytoplasm transport, encoded by pcaK or ACIAD_RS04520.
- caffeate [extracellular space] ⇌ caffeate [periplasmic space]. transport of caffeate [extraorganism;periplasm](passive), no gene assigned.
- caffeate [periplasmic space] + h+ [periplasmic space] ⇌ caffeate [cytoplasm] + h+ [cytoplasm]. transport of caffeate [periplasm;cytosol](secondary symport), encoded by pcaK.
- 2-oxoglutarate [extracellular space] ⇌ 2-oxoglutarate [cytoplasm]. transport of 2-oxoglutarate [extraorganism;cytosol](passive), encoded by ACIAD_RS07575.
- cis,cis-muconate [extracellular space] + h+ [periplasmic space] ⇌ cis,cis-muconate [cytoplasm] + h+ [cytoplasm]. transport of cis,cis-muconate [extraorganism;cytosol](secondary symport), encoded by ACIAD_RS07750 or ACIAD_RS07805.
- h2o [extracellular space] ⇌ h2o [cytoplasm]. transport of h2o [extraorganism;cytosol](passive), no gene assigned.
- h+ [periplasmic space] + tricarballylate [extracellular space] ⇌ h+ [cytoplasm] + tricarballylate [cytoplasm]. transport of tricarballylate [extraorganism;cytosol](secondary symport), encoded by tcuC.
- 4-coumarate [extracellular space] + h+ [periplasmic space] ⇌ 4-coumarate [cytoplasm] + h+ [cytoplasm]. transport of 4-coumarate [extraorganism;cytosol](secondary symport), encoded by pcaK.
- l-glutamate [extracellular space] + h2o [cytoplasm] + atp [cytoplasm] → phosphate [cytoplasm] + l-glutamate [cytoplasm] + adp [cytoplasm]. transport of l-glutamate [extraorganism;cytosol](primary active atp), encoded by ACIAD_RS09450 and ACIAD_RS09455 and ACIAD_RS09460 and ACIAD_RS09465.
- h+ [periplasmic space] + thymidine [extracellular space] → h+ [cytoplasm] + thymidine [cytoplasm]. transport of thymidine [extraorganism;cytosol](secondary symport), encoded by ACIAD_RS10920.
- d-glucarate [extracellular space] ⇌ d-glucarate [cytoplasm]. transport of d-glucarate [extraorganism;cytosol](passive), encoded by ACIAD_RS00595.
- h+ [periplasmic space] + cytosine [extracellular space] → h+ [cytoplasm] + cytosine [cytoplasm]. transport of cytosine [extraorganism;cytosol](secondary symport), encoded by ACIAD_RS11540.
- l-glutamate [extracellular space] + na+ [extracellular space] → l-glutamate [cytoplasm] + na+ [cytoplasm]. transport of l-glutamate [extraorganism;cytosol](secondary symport), encoded by gltS.
- glutarate [extracellular space] + h+ [periplasmic space] ⇌ h+ [cytoplasm] + glutarate [cytoplasm]. transport of glutarate [extraorganism;cytosol](secondary symport), encoded by ACIAD_RS07805.
- 2,3-butanediol [extracellular space] → 2,3-butanediol [cytoplasm]. transport of 2,3-butanediol [extraorganism;cytosol](passive), no gene assigned.
- gluconate [extracellular space] → gluconate [cytoplasm]. transport of gluconate [extraorganism;cytosol](passive), no gene assigned.
- l-alanine [extracellular space] + na+ [extracellular space] → l-alanine [cytoplasm] + na+ [cytoplasm]. transport of l-alanine [extraorganism;cytosol](secondary symport), encoded by ACIAD_RS03725.
- citrate [extracellular space] + h+ [periplasmic space] → citrate [cytoplasm] + h+ [cytoplasm]. transport of citrate [extraorganism;cytosol](secondary symport), encoded by ACIAD_RS04950 or ACIAD_RS08890 or ACIAD_RS12715.
- phosphoenolpyruvate [cytoplasm] + fructose [extracellular space] → pyruvate [cytoplasm] + fructose-1-phosphate [cytoplasm]. transport of fructose [extraorganism;cytosol](secondary antiport), encoded by ACIAD1990 and ACIAD_RS09175 and ACIAD_RS13825.
- deoxyguanosine [extracellular space] + h+ [periplasmic space] → h+ [cytoplasm] + deoxyguanosine [cytoplasm]. transport of deoxyguanosine [extraorganism;cytosol](secondary symport), encoded by ACIAD_RS10920.
- so42- [extracellular space] + h2o [cytoplasm] + atp [cytoplasm] → phosphate [cytoplasm] + so42- [cytoplasm] + adp [cytoplasm]. transport of so42- [extraorganism;cytosol](primary active atp), encoded by (ACIAD_RS15240 or ACIAD_RS11785) and cysT and cysW and ACIAD_RS11805.
- so3-2 [cytoplasm] → so3-2 [extracellular space]. transport of so3-2 [cytosol;extraorganism](passive), no gene assigned.
- h+ [cytoplasm] + l-ornithine [extracellular space] ⇌ l-ornithine [cytoplasm] + h+ [periplasmic space]. transport of l-ornithine [extraorganism;cytosol](secondary antiport), encoded by ACIAD_RS06545.
- sebacate [extracellular space] + h+ [periplasmic space] ⇌ h+ [cytoplasm] + sebacate [cytoplasm]. transport of sebacate [extraorganism;cytosol](secondary symport), encoded by ACIAD_RS07805.
- phosphate [extracellular space] + h+ [periplasmic space] → phosphate [cytoplasm] + h+ [cytoplasm]. transport of phosphate [extraorganism;cytosol](secondary symport), encoded by ACIAD_RS16450.
- l-aspartate [extracellular space] + h2o [cytoplasm] + atp [cytoplasm] → phosphate [cytoplasm] + l-aspartate [cytoplasm] + adp [cytoplasm]. transport of l-aspartate [extraorganism;cytosol](primary active atp), encoded by ACIAD_RS09450 and ACIAD_RS09455 and ACIAD_RS09460 and ACIAD_RS09465.
- octane [extracellular space] → octane [cytoplasm]. transport of octane [extraorganism;cytosol](passive), no gene assigned.
- homoserine lactone [cytoplasm] + h+ [periplasmic space] → homoserine lactone [extracellular space] + h+ [cytoplasm]. transport of homoserine lactone [cytosol;extraorganism](secondary antiport), encoded by ACIAD_RS00805.
- l-glutamate [extracellular space] + h+ [periplasmic space] → h+ [cytoplasm] + l-glutamate [cytoplasm]. transport of l-glutamate [extraorganism;cytosol](secondary symport), encoded by ACIAD_RS06160 or ACIAD_RS01515 or gltP or ACIAD_RS14645.
- d-methionine [extracellular space] + h2o [cytoplasm] + atp [cytoplasm] → phosphate [cytoplasm] + d-methionine [cytoplasm] + adp [cytoplasm]. transport of d-methionine [extraorganism;cytosol](primary active atp), encoded by ACIAD_RS09490 and ACIAD_RS09495 and ACIAD_RS09500 or ACIAD_RS11195 and ACIAD_RS11200 and ACIAD_RS11205.
- h2o [extracellular space] ⇌ h2o [periplasmic space]. transport of h2o [extraorganism;periplasm](passive), no gene assigned.
- 4-hydroxybenzyl alcohol [extracellular space] ⇌ 4-hydroxybenzyl alcohol [cytoplasm]. transport of 4-hydroxybenzyl alcohol [extraorganism;cytosol](passive), no gene assigned.
- l-methionine [extracellular space] + h2o [cytoplasm] + atp [cytoplasm] → phosphate [cytoplasm] + l-methionine [cytoplasm] + adp [cytoplasm]. transport of l-methionine [extraorganism;cytosol](primary active atp), encoded by ACIAD_RS11195 and ACIAD_RS11200 and ACIAD_RS11205.
- taurine [extracellular space] + h2o [cytoplasm] + atp [cytoplasm] → phosphate [cytoplasm] + adp [cytoplasm] + taurine [cytoplasm]. transport of taurine [extraorganism;cytosol](primary active atp), encoded by ACIAD_RS08815 and ACIAD_RS06765 and ACIAD_RS06775 and ACIAD_RS06770 or ACIAD_RS07020 and ACIAD_RS07025 and ACIAD_RS07030 and ACIAD_RS07035 or ACIAD_RS07275 and ACIAD_RS07280 and ACIAD_RS07310 and ACIAD_RS07350.
- l-aspartate [extracellular space] + h+ [periplasmic space] → h+ [cytoplasm] + l-aspartate [cytoplasm]. transport of l-aspartate [extraorganism;cytosol](secondary symport), encoded by dctA or ACIAD_RS10205 or ACIAD_RS05475 or sstT.
- 4-hydroxybenzylacetate [extracellular space] ⇌ 4-hydroxybenzylacetate [cytoplasm]. transport of 4-hydroxybenzylacetate [extraorganism;cytosol](passive), no gene assigned.
- 3,4-dihydroxyphenylpropionate [extracellular space] ⇌ 3,4-dihydroxyphenylpropionate [cytoplasm]. transport of 3,4-dihydroxyphenylpropionate [extraorganism;cytosol](passive), no gene assigned.
- ethylsalicylate [extracellular space] ⇌ ethylsalicylate [cytoplasm]. transport of ethylsalicylate [extraorganism;cytosol](passive), no gene assigned.
- 3-dehydro-shikimate [periplasmic space] + h+ [periplasmic space] → 3-dehydro-shikimate [cytoplasm] + h+ [cytoplasm]. transport of 3-dehydro-shikimate [periplasm;cytosol](secondary symport), encoded by shiA.
- na+ [extracellular space] + l-proline [extracellular space] → l-proline [cytoplasm] + na+ [cytoplasm]. transport of l-proline [extraorganism;cytosol](secondary symport), encoded by putP.
- 4-aminobutyrate [extracellular space] + h+ [periplasmic space] → h+ [cytoplasm] + 4-aminobutyrate [cytoplasm]. transport of 4-aminobutyrate [extraorganism;cytosol](secondary symport), encoded by ACIAD_RS15600.
- nadh [cytoplasm] + nadp [cytoplasm] + 2 h+ [periplasmic space] → 2 h+ [cytoplasm] + nadph [cytoplasm] + nad [cytoplasm]. nad(p)(+) transhydrogenase (ab-specific), encoded by ACIAD_RS13920 and ACIAD_RS13925 and ACIAD_RS13930.
- 4-guanidinobutanoate [extracellular space] ⇌ 4-guanidinobutanoate [cytoplasm]. transport of 4-guanidinobutanoate [extraorganism;cytosol](passive), no gene assigned.
- ethane sulfonate [extracellular space] + h2o [cytoplasm] + atp [cytoplasm] → phosphate [cytoplasm] + adp [cytoplasm] + ethane sulfonate [cytoplasm]. transport of ethane sulfonate [extraorganism;cytosol](primary active atp), encoded by ACIAD_RS00175 and ssuC and ACIAD_RS00190 and ACIAD_RS00195 or ACIAD_RS07020 and ACIAD_RS07025 and ACIAD_RS07030 and ACIAD_RS07035 or ACIAD_RS07275 and ACIAD_RS07280 and ACIAD_RS07310 and ACIAD_RS07350.
- cis-octadec-9-enoate [extracellular space] + h+ [periplasmic space] ⇌ h+ [cytoplasm] + cis-octadec-9-enoate [cytoplasm]. transport of cis-octadec-9-enoate [extraorganism;cytosol](secondary symport), encoded by ACIAD_RS03860 or ACIAD_RS06595 or ACIAD_RS12605 or ACIAD_RS15345.
- 5 h+ [cytoplasm] + nadh [cytoplasm] + ubiquinone(40) [cytoplasm] → ubiquinol(40) [cytoplasm] + nad [cytoplasm] + 4 h+ [periplasmic space]. nadh dehydrogenase (ubiquinone), encoded by nuoN and nuoM and nuoL and nuoK and nuoJ and nuoI and nuoH and nuoG and nuoF and nuoE and nuoC and ACIAD_RS03345 and ndhC.
- salicylacetate [extracellular space] ⇌ salicylacetate [cytoplasm]. transport of salicylacetate [extraorganism;cytosol](passive), no gene assigned.
- adipate [extracellular space] + h+ [periplasmic space] ⇌ h+ [cytoplasm] + adipate [cytoplasm]. transport of adipate [extraorganism;cytosol](secondary symport), encoded by ACIAD_RS07805.
- deoxycytidine [extracellular space] + h+ [periplasmic space] → h+ [cytoplasm] + deoxycytidine [cytoplasm]. transport of deoxycytidine [extraorganism;cytosol](secondary symport), encoded by ACIAD_RS10920.
- salicylate [extracellular space] → salicylate [cytoplasm]. transport of salicylate [extraorganism;cytosol](passive), no gene assigned.
- d-lactate [extracellular space] + h+ [periplasmic space] ⇌ d-lactate [cytoplasm] + h+ [cytoplasm]. transport of d-lactate [extraorganism;cytosol](secondary symport), encoded by lldP.
- co2 [extracellular space] ⇌ co2 [cytoplasm]. transport of co2 [extraorganism;cytosol](passive), no gene assigned.
- so42- [extracellular space] + h+ [periplasmic space] → h+ [cytoplasm] + so42- [cytoplasm]. transport of so42- [extraorganism;cytosol](secondary symport), encoded by ACIAD_RS15315 or ACIAD_RS05715.
- BUTYRIC_ACID [extracellular space] → BUTYRIC_ACID [cytoplasm]. transport of butanoate [extraorganism;cytosol](passive), no gene assigned.
- glycerol [cytoplasm] → glycerol [extracellular space]. transport of glycerol [cytosol;extraorganism](passive), no gene assigned.
- d-galactarate [extracellular space] ⇌ d-galactarate [cytoplasm]. transport of d-galactarate [extraorganism;cytosol](passive), encoded by ACIAD_RS00595.
- xanthine [extracellular space] + h+ [periplasmic space] → xanthine [cytoplasm] + h+ [cytoplasm]. transport of xanthine [extraorganism;cytosol](secondary symport), encoded by rutG or ACIAD_RS00635 or ACIAD_RS03220 or ACIAD_RS03495 or ACIAD_RS05725.
- nh4+ [extracellular space] ⇌ nh4+ [cytoplasm]. transport of nh4+ [extraorganism;cytosol](passive), encoded by ACIAD_RS13360 or ACIAD_RS01155 or ACIAD_RS11505.
- cytidine [extracellular space] + h+ [periplasmic space] → h+ [cytoplasm] + cytidine [cytoplasm]. transport of cytidine [extraorganism;cytosol](secondary symport), encoded by ACIAD_RS10920.
- tetradecanoate [extracellular space] + h+ [periplasmic space] ⇌ h+ [cytoplasm] + tetradecanoate [cytoplasm]. transport of tetradecanoate [extraorganism;cytosol](secondary symport), encoded by ACIAD_RS03860 or ACIAD_RS06595 or ACIAD_RS12605 or ACIAD_RS15345.
- h+ [periplasmic space] + l-proline [extracellular space] → l-proline [cytoplasm] + h+ [cytoplasm]. transport of l-proline [extraorganism;cytosol](secondary symport), encoded by ACIAD_RS05375.
- h+ [periplasmic space] + l-threonine [cytoplasm] → h+ [cytoplasm] + l-threonine [extracellular space]. transport of l-threonine [cytosol;extraorganism](secondary antiport), encoded by ACIAD_RS03480 or ACIAD_RS13455 or ACIAD_RS14340.
- h+ [periplasmic space] + choline [extracellular space] → h+ [cytoplasm] + choline [cytoplasm]. transport of choline [extraorganism;cytosol](secondary symport), encoded by ACIAD_RS04660 or ACIAD_RS04665 or ACIAD_RS15655.
- malate [extracellular space] + h+ [periplasmic space] → malate [cytoplasm] + h+ [cytoplasm]. transport of malate [extraorganism;cytosol](secondary symport) DAACS family, encoded by dctA or ACIAD_RS10205 or ACIAD_RS05475 or sstT.
- purine [extracellular space] + h+ [periplasmic space] → h+ [cytoplasm] + purine [cytoplasm]. transport of purine [extraorganism;cytosol](secondary symport), encoded by ACIAD_RS11540.
- urea [extracellular space] ⇌ urea [cytoplasm]. transport of urea [extraorganism;cytosol](passive), no gene assigned.
- l-arginine [extracellular space] + h+ [periplasmic space] → h+ [cytoplasm] + l-arginine [cytoplasm]. transport of l-arginine [extraorganism;cytosol](secondary symport), encoded by ACIAD_RS06545.
- l-arginine [cytoplasm] + h+ [periplasmic space] → h+ [cytoplasm] + l-arginine [extracellular space]. transport of l-arginine [cytosol;extraorganism](secondary antiport), encoded by ACIAD_RS04455.
- formate [cytoplasm] → formate [extracellular space]. transport of formate [cytosol;extraorganism](passive), encoded by ACIAD_RS08300 or ACIAD_RS16255.
- h+ [periplasmic space] + formate [extracellular space] ⇌ formate [cytoplasm] + h+ [cytoplasm]. transport of formate [extraorganism;cytosol](secondary symport), encoded by ACIAD_RS09635.
- glycolate [cytoplasm] → glycolate [extracellular space]. transport of glycolate [cytosol;extraorganism](passive), no gene assigned.
- glycolate [extracellular space] + h+ [periplasmic space] ⇌ h+ [cytoplasm] + glycolate [cytoplasm]. transport of glycolate [extraorganism;cytosol](secondary symport), encoded by lldP.
- l-lysine [extracellular space] + h+ [periplasmic space] → h+ [cytoplasm] + l-lysine [cytoplasm]. transport of l-lysine [extraorganism;cytosol](secondary symport), encoded by ACIAD_RS03210.
- l-lysine [cytoplasm] + h+ [periplasmic space] → l-lysine [extracellular space] + h+ [cytoplasm]. transport of l-lysine [cytosol;extraorganism](secondary antiport), encoded by ACIAD_RS04455.